Pathway: malonyl-CoA biosynthesis
Organism: Amborella trichopoda

Class: Lipid metabolism

Sub-pathway: malonyl-CoA from acetyl-CoA
Step 1 of 1: Acetyl-coenzyme A carboxylase carboxyl transferase subunit beta, chloroplastic, gene accD, UniProt Q70XZ4, EC 2.1.3.15
  N(6)-carboxybiotinyl-L-lysyl-[protein] + acetyl-CoA = N(6)-biotinyl-L-lysyl-[protein] + malonyl-CoA [RHEA:54728]
  Cofactors: Zn(2+)
  Location: Plastid, chloroplast stroma
  Evidence for the pathway: by sequence model
